MNXR165458: N-acylneuraminate cytidylyltransferase

Reaction: CTP (MNXM1103718) + an N-acylneuraminate (MNXM731944) = diphosphate (MNXM11) + a CMP-N-acyl-beta-neuraminate (MNXM733193)
Not balanced or not checked.
EC numbers: 2.7.7.43 (N-acylneuraminate cytidylyltransferase)

The same reaction in each source database:
- Rhea 11344: an N-acylneuraminate + CTP = a CMP-N-acyl-beta-neuraminate + diphosphate
